Lipopolysaccharide Biosynthesis / Recycling in Escherichia coli 55989
Subsystem of iEC55989_1330, a genome-scale metabolic model of Escherichia coli 55989. It holds 56 reactions and 43 genes.

1. Core oligosaccharide lipid A transport via ABC system (periplasm)
   ATP [cytosol] + Core oligosaccharide lipid A [cytosol] + H2O [cytosol] → ADP [cytosol] + Core oligosaccharide lipid A [periplasm] + H+ [cytosol] + Phosphate [cytosol]
   Genes: msbA [EC55989_0959]
   MetaNetX MNXR96844

2. Lipid A core kinase (periplasm)
   Core oligosaccharide lipid A + Undecaprenyl diphosphate → Core oligosaccharide lipid A diphosphate + Undecaprenyl phosphate  (periplasm)
   Genes: yeiU [EC55989_2428]
   MetaNetX MNXR96842

3. Core oligosaccharide lipid A diphosphate transport via ABC system (periplasm to extracellular)
   ATP [cytosol] + Core oligosaccharide lipid A diphosphate [periplasm] + H2O [cytosol] → ADP [cytosol] + Core oligosaccharide lipid A diphosphate [extracellular space] + H+ [cytosol] + Phosphate [cytosol]
   Genes: lptA [EC55989_3618] and lptB [EC55989_3619] and yrbK [EC55989_3617] and yjgP [EC55989_4819] and yjgQ [EC55989_4820]
   MetaNetX MNXR96843

4. Undecaprenyl phosphate transport (cytoplasm to periplasm)
   Undecaprenyl phosphate [periplasm] → Undecaprenyl phosphate [cytosol]
   MetaNetX MNXR105045

5. Undecaprenyl phosphate-L-Ara4FN transferase
   Undecaprenyl phosphate + Uridine 5''-diphospho-{beta}-4-deoxy-4-formamido-L-arabinose → Undecaprenyl phosphate-4-amino-4-formyl-L-arabinose + UDP  (cytosol)
   Genes: yfbF [EC55989_2500]
   MetaNetX MNXR105133

6. Undecaprenyl phosphate-L-Ara4FN formylase
   H2O + Undecaprenyl phosphate-4-amino-4-formyl-L-arabinose → Formate + Undecaprenyl phosphate-4-amino-4-deoxy-L-arabinose  (cytosol)
   Genes: yfbH [EC55989_2502]
   MetaNetX MNXR105132

7. Transport (cytoplasm to periplasm)
   Undecaprenyl phosphate-4-amino-4-deoxy-L-arabinose [cytosol] → Undecaprenyl phosphate-4-amino-4-deoxy-L-arabinose [periplasm]
   Genes: yfbW [EC55989_2505] and yfbJ [EC55989_2506]
   MetaNetX MNXR105114

8. 4-amino-4-deoxy-L-arabinotransferase (LPS lipid A modification, periplasmic face of membrane))
   Core oligosaccharide lipid A + Undecaprenyl phosphate-4-amino-4-deoxy-L-arabinose → 4-Amino-4-deoxy-L-arabinose modified core oligosaccharide lipid A + Undecaprenyl phosphate  (periplasm)
   Genes: arnT [EC55989_2504]
   MetaNetX MNXR100954

9. Arabinose modified core oligosaccharide lipid A transport via ABC system (periplasm to extracellular)
   4-Amino-4-deoxy-L-arabinose modified core oligosaccharide lipid A [periplasm] + ATP [cytosol] + H2O [cytosol] → 4-Amino-4-deoxy-L-arabinose modified core oligosaccharide lipid A [extracellular space] + ADP [cytosol] + H+ [cytosol] + Phosphate [cytosol]
   Genes: lptA [EC55989_3618] and lptB [EC55989_3619] and yrbK [EC55989_3617] and yjgP [EC55989_4819] and yjgQ [EC55989_4820]
   MetaNetX MNXR95378

10. Core oligosaccharide lipid A transport via ABC system (periplasm to extracellular)
   ATP [cytosol] + Core oligosaccharide lipid A [periplasm] + H2O [cytosol] → ADP [cytosol] + Core oligosaccharide lipid A [extracellular space] + H+ [cytosol] + Phosphate [cytosol]
   Genes: lptA [EC55989_3618] and lptB [EC55989_3619] and yrbK [EC55989_3617] and yjgP [EC55989_4819] and yjgQ [EC55989_4820]
   MetaNetX MNXR96845

11. Core oligosaccharide lipid A:hexadecanoate transferase (n-C16:0) (extracellular membrane)
   Core oligosaccharide lipid A + H+ + Hexadecanoate (n-C16:0) → H2O + Hepta-acylated core oligosaccharide lipid A (E. coli)  (extracellular space)
   Genes: crcA [EC55989_0615]
   MetaNetX MNXR101078

12. Enterobacterial common antigen (x4) core oligosaccharide lipid A transport via ABC system (periplasm to extracellular)
   ATP [cytosol] + (enterobacterial common antigen)x4 core oligosaccharide lipid A [periplasm] + H2O [cytosol] → ADP [cytosol] + (enterobacterial common antigen)x4 core oligosaccharide lipid A [extracellular space] + H+ [cytosol] + Phosphate [cytosol]
   Genes: lptA [EC55989_3618] and lptB [EC55989_3619] and yrbK [EC55989_3617] and yjgP [EC55989_4819] and yjgQ [EC55989_4820]
   MetaNetX MNXR97871

13. Enterobacterial common antigen transferase (flippase, cytoplasm to periplasm)
   Undecaprenyl-diphospho N-acetylglucosamine-N-acetylmannosaminuronate-N-acetamido-4,6-dideoxy-D-galactose [cytosol] → Undecaprenyl-diphospho N-acetylglucosamine-N-acetylmannosaminuronate-N-acetamido-4,6-dideoxy-D-galactose [periplasm]
   Genes: wzxE [EC55989_4264]
   MetaNetX MNXR97878

14. Enterobacterial common antigen polymerase (periplasm)
   2 Undecaprenyl-diphospho N-acetylglucosamine-N-acetylmannosaminuronate-N-acetamido-4,6-dideoxy-D-galactose → (enterobacterial common antigen)x2 undecaprenyl-diphosphate + H+ + Undecaprenyl diphosphate  (periplasm)
   Genes: wzyE [EC55989_4266] and wzzE [EC55989_4257]
   MetaNetX MNXR97874

15. Enterobacterial common antigen polymerase (periplasm)
   (enterobacterial common antigen)x2 undecaprenyl-diphosphate + Undecaprenyl-diphospho N-acetylglucosamine-N-acetylmannosaminuronate-N-acetamido-4,6-dideoxy-D-galactose → (enterobacterial common antigen)x3 undecaprenyl-diphosphate + H+ + Undecaprenyl diphosphate  (periplasm)
   Genes: wzyE [EC55989_4266] and wzzE [EC55989_4257]
   MetaNetX MNXR142826

16. Enterobacterial common antigen polymerase (periplasm)
   (enterobacterial common antigen)x3 undecaprenyl-diphosphate + Undecaprenyl-diphospho N-acetylglucosamine-N-acetylmannosaminuronate-N-acetamido-4,6-dideoxy-D-galactose → (enterobacterial common antigen)x4 undecaprenyl-diphosphate + H+ + Undecaprenyl diphosphate  (periplasm)
   Genes: wzyE [EC55989_4266] and wzzE [EC55989_4257]
   MetaNetX MNXR142827

17. Glucosyltransferase I (LPS core synthesis)
   Inner core oligosaccharide lipid A (E coli) + UDPglucose → Glucosyl-inner core oligosaccharide lipid A + H+ + UDP  (cytosol)
   Genes: waaG [EC55989_4095]
   MetaNetX MNXR143137

18. KDO(2)-lipid IV A transport via ABC system (periplasm to extracellular)
   ATP [cytosol] + H2O [cytosol] + KDO(2)-lipid IV(A) [periplasm] → ADP [cytosol] + H+ [cytosol] + KDO(2)-lipid IV(A) [extracellular space] + Phosphate [cytosol]
   Genes: lptA [EC55989_3618] and lptB [EC55989_3619] and yrbK [EC55989_3617] and yjgP [EC55989_4819] and yjgQ [EC55989_4820]
   MetaNetX MNXR100900

19. 3-deoxy -D-manno-octulosonic -acid 8-phosphate synthase, EC 2.5.1.55
   D-Arabinose 5-phosphate + H2O + Phosphoenolpyruvate → 3-Deoxy-D-manno-octulosonate 8-phosphate + Phosphate  (cytosol)
   Genes: kdsA [EC55989_1311]
   Rhea 14054, 14053; KEGG R03254; MetaNetX MNXR141202

20. 3-deoxy-manno-octulosonate-8-phosphatase, EC 3.1.3.45
   H2O + 3-Deoxy-D-manno-octulosonate 8-phosphate → 3-Deoxy-D-manno-2-octulosonate + Phosphate  (cytosol)
   Genes: kdsC [EC55989_3616]
   Rhea 11501, 11503; MetaNetX MNXR141191

21. 3-deoxy-manno-octulosonate cytidylyltransferase, EC 2.7.7.38
   CTP + 3-Deoxy-D-manno-2-octulosonate → CMP-3-deoxy-D-manno-octulosonate + Diphosphate  (cytosol)
   Genes: kdsB [EC55989_0963]
   Rhea 23449, 23448; MetaNetX MNXR100932

22. 3-deoxy-D-manno-octulosonic acid transferase, EC 2.4.99.12
   CMP-3-deoxy-D-manno-octulosonate + 2,3,2'3'-Tetrakis(beta-hydroxymyristoyl)-D-glucosaminyl-1,6-beta-D-glucosamine 1,4'-bisphosphate → CMP + H+ + KDO-lipid IV(A)  (cytosol)
   Genes: kdtA [EC55989_4097]
   Rhea 28067, 28068; KEGG R04658; MetaNetX MNXR101683

23. 3-deoxy-D-manno-octulosonic acid transferase, EC 2.4.99.13
   CMP-3-deoxy-D-manno-octulosonate + KDO-lipid IV(A) → CMP + H+ + KDO(2)-lipid IV(A)  (cytosol)
   Genes: kdtA [EC55989_4097]
   Rhea 28063, 28062; KEGG R05074, R06285; MetaNetX MNXR101684

24. Endotoxin Synthesis (lauroyl transferase), EC 2.3.1.241
   Dodecanoyl-ACP (n-C12:0ACP) + KDO(2)-lipid IV(A) → Acyl carrier protein + KDO(2)-lipid IV(A) with laurate  (cytosol)
   Genes: lpxL [EC55989_1168]
   MetaNetX MNXR97899

25. UDP-N-acetylglucosamine acyltransferase, EC 2.3.1.129
   (R)-3-Hydroxytetradecanoyl-[acyl-carrier protein] + UDP-N-acetyl-D-glucosamine ⇌ Acyl carrier protein + UDP-3-O-(3-hydroxytetradecanoyl)-N-acetylglucosamine  (cytosol)
   Genes: acpP [EC55989_1206] and lpxA [EC55989_0175]
   KEGG R04567; MetaNetX MNXR105028

26. UDP-3-O-acetylglucosamine deacetylase, EC 3.5.1.108
   H2O + UDP-3-O-(3-hydroxytetradecanoyl)-N-acetylglucosamine → Acetate + UDP-3-O-(3-hydroxytetradecanoyl)-D-glucosamine  (cytosol)
   Genes: lpxC [EC55989_0092]
   Rhea 25212, 25209; KEGG R04587; MetaNetX MNXR105110

27. UDP-3-O-(3-hydroxymyristoyl)glucosamine acyltransferase, EC 2.3.1.191
   (R)-3-Hydroxytetradecanoyl-[acyl-carrier protein] + UDP-3-O-(3-hydroxytetradecanoyl)-D-glucosamine → Acyl carrier protein + H+ + UDP-2,3-bis(3-hydroxytetradecanoyl)glucosamine  (cytosol)
   Genes: lpxD [EC55989_0173]
   KEGG R04550; MetaNetX MNXR105007

28. Lipid A disaccaride synthase, EC 2.4.1.182
   2,3-Bis(3-hydroxytetradecanoyl)-beta-D-glucosaminyl 1-phosphate + UDP-2,3-bis(3-hydroxytetradecanoyl)glucosamine → H+ + Lipid A Disaccharide + UDP  (cytosol)
   Genes: lpxB [EC55989_0176]
   Rhea 22668, 22669; KEGG R04606; MetaNetX MNXR101119

29. Tetraacyldisaccharide 4'kinase, EC 2.7.1.130
   ATP + Lipid A Disaccharide → ADP + H+ + 2,3,2'3'-Tetrakis(beta-hydroxymyristoyl)-D-glucosaminyl-1,6-beta-D-glucosamine 1,4'-bisphosphate  (cytosol)
   Genes: lpxK [EC55989_0960]
   Rhea 20702, 20701; KEGG R04657; MetaNetX MNXR104762

30. UDP-sugar hydrolase, EC 3.6.1.54
   H2O + UDP-2,3-bis(3-hydroxytetradecanoyl)glucosamine → 2 H+ + 2,3-Bis(3-hydroxytetradecanoyl)-beta-D-glucosaminyl 1-phosphate + UMP  (cytosol)
   Genes: lpxH [EC55989_0538]
   Rhea 25216, 25215; KEGG R04549; MetaNetX MNXR105170

31. Endotoxin Synthesis (myristoyl transferase), EC 2.3.1.243
   KDO(2)-lipid IV(A) with laurate + Myristoyl-ACP (n-C14:0ACP) → Acyl carrier protein + KDO(2)-lipid (A)  (cytosol)
   Genes: lpxM [EC55989_2034]
   MetaNetX MNXR97901

32. Heptosyltransferase I (LPS core synthesis), EC 2.4
   ADP-L-glycero-D-manno-heptose + KDO(2)-lipid (A) → ADP + H+ + Heptosyl-kdo2-lipidA  (cytosol)
   Genes: waaC [EC55989_4088]
   Rhea 28404, 28405; MetaNetX MNXR100602

33. Heptosyltransferase II (LPS core synthesis), EC 2
   ADP-L-glycero-D-manno-heptose + Heptosyl-kdo2-lipidA → ADP + H+ + Heptosyl-heptosyl-kdo2-lipidA  (cytosol)
   Genes: waaF [EC55989_4087]
   Rhea 28539, 28540; MetaNetX MNXR100604

34. LPS heptose kinase I (LPS core synthesis)
   ATP + Heptosyl-heptosyl-kdo2-lipidA → ADP + H+ + Phospho-heptosyl-heptosyl-kdo2-lipidA  (cytosol)
   Genes: waaP [EC55989_4094]
   MetaNetX MNXR138511

35. Heptosyltransferase III (LPS core synthesis)
   ADP-L-glycero-D-manno-heptose + Phospho-heptosyl-heptosyl-kdo2-lipidA → ADP + H+ + Heptosyl-phospho-heptosyl-heptosyl-kdo2-lipidA  (cytosol)
   Genes: waaQ [EC55989_4096]
   MetaNetX MNXR100606

36. Lipid A transport via ABC system (periplasm)
   ATP [cytosol] + H2O [cytosol] + KDO(2)-lipid (A) [cytosol] → ADP [cytosol] + H+ [cytosol] + KDO(2)-lipid (A) [periplasm] + Phosphate [cytosol]
   Genes: msbA [EC55989_0959]
   Rhea 35251, 35254; MetaNetX MNXR101082

37. Lipid A transport via ABC system (periplasm to extracellular)
   ATP [cytosol] + H2O [cytosol] + KDO(2)-lipid (A) [periplasm] → ADP [cytosol] + H+ [cytosol] + KDO(2)-lipid (A) [extracellular space] + Phosphate [cytosol]
   Genes: lptA [EC55989_3618] and lptB [EC55989_3619] and yrbK [EC55989_3617] and yjgP [EC55989_4819] and yjgQ [EC55989_4820]
   MetaNetX MNXR101083

38. Lipid A:hexadecanoate transferase (n-C16:0) (extracellular membrane)
   H+ + Hexadecanoate (n-C16:0) + KDO(2)-lipid (A) → H2O + Hepta-acylated KDO(2)-lipid (A)  (extracellular space)
   Genes: crcA [EC55989_0615]
   MetaNetX MNXR101079

39. Phosphoethanolamine transferase (c-C16:1)
   KDO(2)-lipid (A) + Phosphatidylethanolamine (dihexadec-9enoyl, n-C16:1) → 1,2-Diacyl-sn-glycerol (dihexadec-9-enoyl, n-C16:1) + Phosphoethanolamine KDO(2)-lipid (A)  (periplasm)
   Genes: eptB [EC55989_3997]
   MetaNetX MNXR102499

40. Phosphoethanolamine lipid A transport via ABC system (periplasm to extracellular)
   ATP [cytosol] + Phosphoethanolamine KDO(2)-lipid (A) [periplasm] + H2O [cytosol] → ADP [cytosol] + Phosphoethanolamine KDO(2)-lipid (A) [extracellular space] + H+ [cytosol] + Phosphate [cytosol]
   Genes: lptA [EC55989_3618] and lptB [EC55989_3619] and yrbK [EC55989_3617] and yjgP [EC55989_4819] and yjgQ [EC55989_4820]
   MetaNetX MNXR97922

41. Phosphoethanolamine transferase (c-C16:1)
   KDO(2)-lipid (A) + Phosphatidylethanolamine (dioctadec-11-enoyl, n-C18:1) → 1,2-Diacyl-sn-glycerol (dioctadec-11-enoyl, n-C18:1) + Phosphoethanolamine KDO(2)-lipid (A)  (periplasm)
   Genes: eptB [EC55989_3997]
   MetaNetX MNXR102500

42. Endotoxin Synthesis (palmitoleoyl ACP)
   Cis-hexadec-9-enoyl-[acyl-carrier protein] (n-C16:1) + KDO(2)-lipid IV(A) → Acyl carrier protein + KDO(2)-lipid IV(A) with palmitoleoyl  (cytosol)
   Genes: ddg [EC55989_2674]
   MetaNetX MNXR97903

43. Endotoxin Synthesis (myristoyl transferase)
   KDO(2)-lipid IV(A) with palmitoleoyl + Myristoyl-ACP (n-C14:0ACP) → Acyl carrier protein + Cold adapted KDO(2)-lipid (A)  (cytosol)
   Genes: lpxM [EC55989_2034]
   MetaNetX MNXR97904

44. Lipid (cold) A transport via ABC system (periplasm)
   ATP [cytosol] + H2O [cytosol] + Cold adapted KDO(2)-lipid (A) [cytosol] → ADP [cytosol] + H+ [cytosol] + Cold adapted KDO(2)-lipid (A) [periplasm] + Phosphate [cytosol]
   Genes: msbA [EC55989_0959]
   MetaNetX MNXR101077

45. Cold lipid A transport via ABC system (periplasm to extracellular)
   ATP [cytosol] + H2O [cytosol] + Cold adapted KDO(2)-lipid (A) [periplasm] → ADP [cytosol] + H+ [cytosol] + Cold adapted KDO(2)-lipid (A) [extracellular space] + Phosphate [cytosol]
   Genes: lptA [EC55989_3618] and lptB [EC55989_3619] and yrbK [EC55989_3617] and yjgP [EC55989_4819] and yjgQ [EC55989_4820]
   MetaNetX MNXR96766

46. O16 antigen (x4) core oligosaccharide lipid A transport via ABC system (periplasm to extracellular)
   ATP [cytosol] + H2O [cytosol] + (O16 antigen)x4 core oligosaccharide lipid A [periplasm] → ADP [cytosol] + H+ [cytosol] + (O16 antigen)x4 core oligosaccharide lipid A [extracellular space] + Phosphate [cytosol]
   Genes: lptA [EC55989_3618] and lptB [EC55989_3619] and yrbK [EC55989_3617] and yjgP [EC55989_4819] and yjgQ [EC55989_4820]
   MetaNetX MNXR102075

47. Rhamanosyl-N-acetylglucosamyl-undecaprenyl diphosphate O-acetyltransferase (LPS O16 antigen biosynthesis)
   Acetyl-CoA + Rhamanosyl-N-acetylglucosamyl-undecaprenyl diphosphate → O-acetyl-rhamanosyl-N-acetylglucosamyl-undecaprenyl diphosphate + CoA  (cytosol)
   Genes: wbbJ
   MetaNetX MNXR102081

48. Glucosyltransferase II (LPS O16 antigen biosynthesis)
   Galactofuranosyl-glucosyl-O-acetyl-rhamanosyl-N-acetylglucosamyl-undecaprenyl diphosphate + UDPglucose → H+ + O16 antigen undecaprenyl diphosphate + UDP  (cytosol)
   MetaNetX MNXR143259

49. Sedoheptulose 7-phosphate isomerase, EC 5.3.1.28
   Sedoheptulose 7-phosphate → D-Glycero-D-manno-heptose 7-phosphate  (cytosol)
   Genes: lpcA [EC55989_0246]
   KEGG R05645, R09768; MetaNetX MNXR139387

50. D-glycero-D-manno-heptose 7-phosphate kinase
   ATP + D-Glycero-D-manno-heptose 7-phosphate → ADP + D-Glycero-D-manno-heptose 1,7-bisphosphate + H+  (cytosol)
   Genes: rfaE [EC55989_3466]
   MetaNetX MNXR143147

51. D-glycero-D-manno-heptose 1,7-bisphosphate phosphatase
   D-Glycero-D-manno-heptose 1,7-bisphosphate + H2O → D-Glycero-D-manno-heptose 1-phosphate + Phosphate  (cytosol)
   Genes: gmhB [EC55989_0198]
   MetaNetX MNXR100380

52. D-glycero-D-manno-hepose 1-phosphate adenyltransferase, EC 2.7.7.70
   ATP + D-Glycero-D-manno-heptose 1-phosphate + H+ → ADP-D-glycero-D-manno-heptose + Diphosphate  (cytosol)
   Genes: rfaE [EC55989_3466]
   Rhea 27468, 27466; KEGG R05644; MetaNetX MNXR100378

53. ADP-D-glycero-D-manno-heptose epimerase, EC 5.1.3.20
   ADP-D-glycero-D-manno-heptose → ADP-L-glycero-D-manno-heptose  (cytosol)
   Genes: waaD [EC55989_4086]
   Rhea 17579, 17578; KEGG R05176; MetaNetX MNXR95551

54. UDP-glucuronate C-4'' decarboxylase, EC 1.1.1.305
   NAD+ + UDP-D-glucuronate → CO2 + NADH + UDP-4-keto-pyranose  (cytosol)
   Genes: yfbG [EC55989_2501]
   Rhea 24703, 24705; KEGG R07658; MetaNetX MNXR105064

55. UDP-4''-ketopentose:UDP-4-amino-4-deoxy-L-arabinose aminotransferase, EC 2.6.1.87
   L-Glutamate + UDP-4-keto-pyranose ⇌ 2-Oxoglutarate + Uridine 5''-diphospho-{beta}-4-deoxy-4-amino-L-arabinose  (cytosol)
   Genes: yfbE [EC55989_2499]
   Rhea 24712, 24710; KEGG R07659; MetaNetX MNXR105074

56. UDP-L-Ara4N formyltransferase, EC 2.1.2.13
   10-Formyltetrahydrofolate + Uridine 5''-diphospho-{beta}-4-deoxy-4-amino-L-arabinose → H+ + 5,6,7,8-Tetrahydrofolate + Uridine 5''-diphospho-{beta}-4-deoxy-4-formamido-L-arabinose  (cytosol)
   Genes: yfbG [EC55989_2501]
   Rhea 24708, 24706; KEGG R07660; MetaNetX MNXR105113

Genes: lptA, lptB, yrbK, yjgP, yjgQ, waaD, yeiU, msbA, wzyE, wzzE, wzxE, lpxL, lpxM, ddg, waaG, rfaE, gmhB, waaP, waaC, waaF, waaQ, crcA, kdsB, lpxB, kdsC, kdsA, arnT, kdtA, wbbJ, eptB, lpcA, lpxK, lpxD, acpP, lpxA, yfbG, yfbE, lpxC, yfbW, yfbJ, yfbH, yfbF, lpxH